Reactions recorded in ECMDB (Escherichia coli K-12 MG1655)

2 PGP(10:0/19:iso) + Water => 2 PG(10:0/19:iso) + Phosphate (PW_R005718)
2 PGP(14:0(3-OH)/10:0(3-OH)) + Water => 2 PG(14:0(3-OH)/10:0(3-OH)) + Phosphate (PW_R005719)
2 PGP(14:0(3-OH)/10:0) + Water => 2 PG(14:0(3-OH)/10:0) + Phosphate (PW_R005720)
2 PGP(14:0(3-OH)/14:0(3-OH)) + Water => 2 PG(14:0(3-OH)/14:0(3-OH)) + Phosphate (PW_R005721)
2 PGP(14:0/10:0(3-OH)) + Water => 2 PG(14:0/10:0(3-OH)) + Phosphate (PW_R005722)
2 PGP(14:0/14:0(3-OH)) + Water => 2 PG(14:0/14:0(3-OH)) + Phosphate (PW_R005723)
2 PGP(14:0(3-OH)/15:0) + Water => 2 PG(14:0(3-OH)/15:0) + Phosphate (PW_R005724)
2 PGP(14:0/15:0cyclo) + Water => 2 PG(14:0/15:0cyclo) + Phosphate (PW_R005725)
2 PGP(14:0(3-OH)/15:0cyclo) + Water => 2 Phosphate + PG(14:0(3-OH)/15:0cyclo) (PW_R005726)
Water + Pyruvic acid + Ubiquinone-8 => Acetic acid + Carbon dioxide + Ubiquinol-8 (PMID 21988831)
2 PGP(15:0cyclo/14:0) + Water => 2 PG(15:0cyclo/14:0) + Phosphate (PW_R005727)
2 PGP(14:0(3-OH)/15:0cyclo) + Water => 2 PG(14:0(3-OH)/15:0cyclo) + Phosphate (PW_R005728)
2 PGP(18:1(9Z)/14:0(3-OH)) + Water => 2 PG(18:1(9Z)/14:0(3-OH)) + Phosphate (PW_R005729)
2 PGP(18:1(9Z)/14:0) + Water => 2 PG(18:1(9Z)/14:0) + Phosphate (PW_R005730)
2 PGP(14:0/18:1(9Z)) + Water => 2 PG(14:0/18:1(9Z)) + Phosphate (PW_R005731)
2 PGP(14:0(3-OH)/18:1(9Z)) + Water => 2 PG(14:0(3-OH)/18:1(9Z)) + Phosphate (PW_R005732)
2 PGP(14:0(3-OH)/19:iso) + Water => 2 PG(14:0(3-OH)/19:iso) + Phosphate (PW_R005733)
2 PGP(14:0/16:1(9Z)) + Water => 2 PG(14:0/16:1(9Z)) + Phosphate (PW_R005734)
2 PGP(14:0/18:1(11Z)) + Water => 2 PG(14:0/18:1(11Z)) + Phosphate (PW_R005735)
2 PGP(14:0/19:iso) + Water => 2 PG(14:0/19:iso) + Phosphate (PW_R005736)
Adenosine triphosphate + L-Serine + tRNA(SeCys) => Adenosine monophosphate + Pyrophosphate (PMID 21988831)
2 PGP(15:0/19:iso) + Water => 2 PG(15:0/19:iso) + Phosphate (PW_R005737)
2 PGP(15:0cyclo/19:iso) + Water => 2 PG(15:0cyclo/19:iso) + Phosphate (PW_R005738)
2 PGP(16:0/19:0cycw8c) + Water => 2 PG(16:0/19:0cycw8c) + Phosphate (PW_R005739)
2 PGP(16:0/19:iso) + Water => 2 PG(16:0/19:iso) + Phosphate (PW_R005740)
2 PGP(16:1(9Z)/12:0(3-OH)) + Water => 2 PG(16:1(9Z)/12:0(3-OH)) + Phosphate (PW_R005741)
2 PGP(16:1(9Z)/14:0) + Water => 2 PG(16:1(9Z)/14:0) + Phosphate (PW_R005742)
2 PGP(16:1(9Z)/17:0) + Water => 2 PG(16:1(9Z)/17:0) + Phosphate (PW_R005743)
2 PGP(16:1(9Z)/19:0) + Water => 2 PG(16:1(9Z)/19:0) + Phosphate (PW_R005744)
2 PGP(16:1(9Z)/19:iso) + Water => 2 PG(16:1(9Z)/19:iso) + Phosphate (PW_R005745)
2 PGP(17:0/16:1(9Z)) + Water => 2 PG(17:0/16:1(9Z)) + Phosphate (PW_R005746)
Adenosine triphosphate + L-Serine + tRNA(Ser) <=> Adenosine monophosphate + Pyrophosphate + L-Seryl-tRNA(Ser) (R03662; PMID 21988831)
2 PGP(17:0/17:0) + Water => 2 PG(17:0/17:0) + Phosphate (PW_R005747)
2 PGP(17:0/18:1(11Z)) + Water => 2 PG(17:0/18:1(11Z)) + Phosphate (PW_R005748)
PS(16:0/17:0cycw7c) + Hydrogen ion => PE(15:0/17:0cycw7c) + Carbon dioxide (PW_R005806)
PS(16:0/19:0cycw8c) + Hydrogen ion => PE(16:0/19:0cycw8c) + Carbon dioxide (PW_R005808)
PS(19:iso/19:0cycv8c) + Hydrogen ion => PE(19:iso/19:0cycv8c) + Carbon dioxide (PW_R005809)
2 PGP(17:0/19:0) + Water => 2 PG(17:0/19:0) + Phosphate (PW_R005749)
2 PGP(17:0cycw7c/14:0(3-OH)) + Water => 2 PG(17:0cycw7c/14:0(3-OH)) + Phosphate (PW_R005750)
2 PGP(18:1(11Z)/17:0) + Water => 2 PG(18:1(11Z)/17:0) + Phosphate (PW_R005751)
2 PGP(18:1(9Z)/19:iso) + Water => 2 PG(18:1(9Z)/19:iso) + Phosphate (PW_R005752)
L-Glutamate + 2-Oxo-3-hydroxy-4-phosphobutanoic acid <=> alpha-Ketoglutarate + O-Phospho-4-hydroxy-L-threonine (R05085; PMID 21988831)
2 PGP(19:0/19:0) + Water => 2 PG(19:0/19:0) + Phosphate (PW_R005753)
2 PGP(19:0cycv8c/14:0(3-OH)) + Water => 2 PG(19:0cycv8c/14:0(3-OH)) + Phosphate (PW_R005754)
2 PGP(19:0cycv8c/19:iso) + Water => 2 PG(19:0cycv8c/19:iso) + Phosphate (PW_R005755)
2 PGP(19:iso/15:0) + Water => 2 PG(19:iso/15:0) + Phosphate (PW_R005756)
2 PGP(19:iso/15:0cyclo) + Water => 2 PG(19:iso/15:0cyclo) + Phosphate (PW_R005757)
2 PGP(19:iso/16:1(9Z)) + Water => 2 PG(19:iso/16:1(9Z)) + Phosphate (PW_R005758)
2 PGP(19:iso/18:1(9Z)) + Water => 2 PG(19:iso/18:1(9Z)) + Phosphate (PW_R005759)
2 PGP(10:0(3-OH)/18:1(9Z)) + Water => 2 PG(10:0(3-OH)/18:1(9Z)) + Phosphate (PW_R005760)
2 PGP(12:0(3-OH)/12:0(3-OH)) + Water => 2 PG(12:0(3-OH)/12:0(3-OH)) + Phosphate (PW_R005761)
2 PGP(12:0(3-OH)/12:0) + Water => 2 PG(12:0(3-OH)/12:0) + Phosphate (PW_R005762)
Phosphohydroxypyruvic acid + L-Glutamate => alpha-Ketoglutarate + Phosphoserine (R04173; PMID 21988831)
2 PGP(12:0/12:0(3-OH)) + Water => 2 PG(12:0/12:0(3-OH)) + Phosphate (PW_R005763)
2 PGP(12:0(3-OH)/16:0) + Water => 2 PG(12:0(3-OH)/16:0) + Phosphate (PW_R005764)
2 PGP(16:0/12:0(3-OH)) + Water => 2 PG(16:0/12:0(3-OH)) + Phosphate (PW_R005765)
2 PGP(12:0(3-OH)/16:1(9Z)) + Water => 2 PG(12:0(3-OH)/16:1(9Z)) + Phosphate (PW_R005766)
2 PGP(16:1(9Z)/12:0) + Water => 2 PG(16:1(9Z)/12:0) + Phosphate (PW_R005767)
2 PGP(14:0/17:0) + Water => 2 PG(14:0/17:0) + Phosphate (PW_R005768)
2 PGP(17:0/14:0) + Water => 2 PG(17:0/14:0) + Phosphate (PW_R005769)